Curated chemical-gene interactions, Comparative Toxicogenomics Database
Organism: Sus scrofa

The compound results in decreased activity of protein:
- NFE2L2 (PMID 18547704)

Compound: ochratoxin B (MeSH C045354)
